Pathway figure: Regulation of Myocardial Metabolism by the Cardiomyocyte Circadian Clock
Paper: Regulation of Myocardial Metabolism by the Cardiomyocyte Circadian Clock. John C. Chatham, et al. J Mol Cell Cardiol. ;55:139-146. PMC4107417
Automatic matches of the figure's words to Homo sapiens gene names (unchecked): PRKAA2, PRKAA1, PRKAG2, PRKAB2, PRKAG1, PRKAB1, PRKAG3

Caption: Thickness of line indicates predicted flux through a pathway. Dashed line represents positive regulatory effect. * represents cardiomyocyte circadian clock control.
